1,6-anhydro-N-acetylmuramate degradation in Salmonella paratyphi A (strain AKU_12601)

Class: Amino-sugar metabolism

Member: Anhydro-N-acetylmuramic acid kinase, gene anmK (SSPA1307), UniProt B5BKC3, EC 2.7.1.170
  1,6-anhydro-N-acetyl-beta-muramate + ATP + H2O = N-acetyl-D-muramate 6-phosphate + ADP + H(+) [RHEA:24952]
  Evidence for the pathway: by sequence model
Member: N-acetylmuramic acid 6-phosphate etherase, gene murQ (SSPA0279), UniProt B5BAU0, EC 4.2.1.126
  N-acetyl-D-muramate 6-phosphate + H2O = N-acetyl-D-glucosamine 6-phosphate + (R)-lactate [RHEA:26410]
  Evidence for the pathway: by sequence model
